unm_swuv23a (ZFIN:ZDB-GENE-150729-23)
GO-CAM causal activity model. Organism: Danio rerio.

Annotated activities:
- ZDB-GENE-150729-23 acts causally upstream of or within digestive tract development [PMID 25824031]
- ZDB-GENE-150729-23 acts causally upstream of or within liver development [PMID 25824031]